globoside NOR1 (d18:1(4E)) (cpd38059) in ModelSEED biochemistry

formula C51H89N2O28R, charge 0; SMILES *C(=O)N[C@@H](CO[C@@H]1O[C@H](CO)[C@@H](O[C@@H]2O[C@H](CO)[C@H](O[C@H]3O[C@H](CO)[C@H](O)[C@H](O[C@@H]4O[C@H](CO)[C@H](O[C@H]5O[C@H](CO)[C@H](O)[C@H](O)[C@H]5O)[C@H](O)[C@H]4NC(C)=O)[C@H]3O)[C@H](O)[C@H]2O)[C@H](O)[C@H]1O)[C@H](O)/C=C/CCCCCCCCCCCCC

Synonyms: NOR1 antigen; alpha-D-galactosyl-(1->4)-N-acetyl-beta-D-galactosaminyl-(1->3)-alpha-D-galactosyl-(1->4)-beta-D-galactosyl-(1->4)-beta-D-glucosyl-(1<->1')-N-acylsphing-4E-enine

ChEBI 140615

Formed in:
- Globoside + UDP-D-galactopyranose <=> UDP + H+ + globoside NOR1 (d18:1(4E)) (rxn52590)
Consumed in:
- UDP-GalNAc + globoside NOR1 (d18:1(4E)) <=> UDP + H+ + globoside NORint (d18:1(4E)) (rxn52063)